Regulon: STB5 regulon (part 3 of 4)
Species: Saccharomyces cerevisiae S288c
Database: YEASTRACT+
Systematic name: YHR178W
Product: Stb5p
Targets: 4322 genes: 646 with DNA binding evidence, 4224 with expression evidence, 548 with both
Sign: positive means that the factor raises the gene's expression

UME1, ODC1, CAR1, YPL108W, EEB1, SSU1, SEC16, ATP4, YPL062W, ALD6, MNN9, SUV3, SKS1, RMI1, MET12, AEP3, ICL2, CMR3, RLF2, ATP20, EAF3, ATH1, NTO1, JID1, DIB1,
SRP54, RDS3, YPR099C, DBF20, CTR1, ASN1, MRP2, MET16, AOS1, RPO26, RPC82, CLN3, FUN12, FUN26, SWC3, ERP2, YAT1, YAR068W, YBL112C, YBL111C, MRX3, AVT5, BOI1, ALG3, YBL081W,
ILS1, EDE1, COR1, POL12, HAP3, PEP1, ACH1, SCT1, HIR1, SLA1, ECM15, IPP1, MNN2, QDR3, POL30, TRL1, PRY3, BIT61, ZAP1, TIM54, ECM19, SNR19, CSH1, YAR010C, YGR027W-A,
YHR086W-A, YJR028W, LYS21, YML045W, YOR142W-A, YOR376W-A, YRF1-8, YPL257W-A, YPR137C-A, YPR158C-C, SNR64, SNR8, SNR9, YGR161W-C, YHR214C-C, YHR214C-D, YML045W-A, YMR050C, YMR051C, YJL077W-A

RNA-seq analysis - TF Over-expression vs WT (indirect evidence; Bergman 2019, PMID 30924859). Strain cen.pk-113-5D. Condition: Grown in SD medium (2% glucose, 0.66% yeast nitrogen base and appropriate auxotrophic supplements) solidified with 2% agar; or in liquid SC medium (SD medium supplemented with amino acids and vitamins) at 30 °C. Transcription factor gene deletion. Genes positively regulated (1526):
NHP6B, YBR090C, TIM12, PHO5, PBY1, VPS15, MMS4, VID24, CBP6, TPS1, ATG14, AGP2, CKS1, YBR137W, YBR138C, ATG42, MRPS9, RTC2, YSW1, ARA1, APD1, SSE2, NPL4, UMP1, EHT1,
FZO1, SMP1, YPC1, YBR184W, MBA1, PCH2, RIM2, AIM4, PGI1, KTR4, DER1, COS111, LDH1, FTH1, SDS24, PCS60, YBR225W, OM14, SWC5, VVS1, SPO23, MRPS5, POP4, SHG1, MIC12,
MRPL37, SDH8, UBX7, SAF1, MRPL27, YBR284W, BSD2, MIC10, PRD1, KAR4, PBN1, KTA1, YCL042W, GLK1, GID7, GFD2, GRX1, LSB5, HBN1, YCL021W-A, NFS1, BUD3, PGS1, YCL002C, CDC10,
YCP4, RVS161, SRD1, HSP30, SLM5, PMP1, RIM1, BPH1, RBK1, IMG1, ATG15, IMG2, SOL2, AHC2, TRX3, CSM1, ABP1, HMRA1, GIT1, EMA35, MPH2, AAD4, ADY3, YPD1, GYP7,
PTP1, WHI4, HBT1, FMP45, RRI1, GDH2, UGA4, RTN2, MGT1, YDL199C, GGC1, SNF3, UGX2, ATG9, RPN5, SRF1, STF1, VCX1, YDL124W, SNA4, YFH1, CYK3, YDL114W, ATG20, TMA17,
MSS2, QRI7, BUG1, YDL086W, MDH3, BDF2, COX9, STP4, NPC2, MRP10, FAD1, MTF2, SLM3, MRX9, DIA3, GPD1, GPM2, RPN4, OSH2, ERP3, NTH1, MAF1, TRP1, GAL3, SNQ2,
GCV1, ATG31, REG1, RAD28, MIX14, PST2, MRH1, EHD3, RSM10, DET1, CDC34, PST1, TGL2, UBC5, YDR061W, FMP16, IPT1, SNF11, TPS2, SED1, AFR1, UBC13, GIS1, SPO71, ARP10,
YDR109C, PDS1, YDR114C, MRPL1, KIN1, SAC6, FIN1, YDR131C, SWI5, ENT5, CWC15, CDC37, HSP42, ARG82, RSM24, SDH4, SND1, CBS2, VPS64, COQ4, UME6, AHA1, ADR1, MFB1, CRF1,
MRPL7, VHS1, YDR248C, PAM1, CHL4, RMD5, CTA1, HSP78, EXG2, DIN7, PEX10, MSW1, YDR274C, PMP3, MTH1, GCN2, INM2, HDA2, MHR1, SUR2, ATP5, PFU1, PMT7, GIC2, PIB1,
OMS1, HIM1, YFT2, MRPL35, UBX5, HXT7, HXT6, HXT3, SVF1, CNL1, ESC2, SEM1, ESF1, MOR1, CTS2, BCS1, ATP17, RGA2, IAT4, RPT3, DIT1, MRP20, PDR15, HKR1, RPN9,
CYM1, PPM1, APT2, SSN2, YHP1, TSA2, MFA1, MRPL28, TRS31, PRP3, SNF1, VPS60, PAC11, PKH1, IZH1, RSM28, SPG3, GNP1, SDH7, EMI1, GRX2, YDR514C, EMI2, SNA2, QCR7,
KRE28, HSP31, AVT2, PRB1, SOM1, SDD1, AFG1, RML2, PAU2, CYC7, PXP1, UBC8, GCN4, YEL008W, MIT1, VAB2, FMP52, YER010C, TIR1, FAA2, RPN3, CHO1, PHM8, KRE29, HVG1,
YER039C-A, SPO73, PIC2, GPP2, ARG56, MRX1, ICP55, YER079W, AIM9, YER084W, AIM11, RAD51, SHC1, PRS2, UBC6, SSA4, BOI2, SPR6, SLX8, YER121W, EMP65, COX15, MAG1, DDI1, SPI1,
BUR6, RAD4, RPH1, ADK2, DMC1, FMP10, YER188W, DDI3, SNZ3, THI5, AQY3, SWP82, RGD2, SEC53, OTU1, LAM5, FET5, ACT1, AGX1, STE2, GAT1, LPD1, MDJ1, HSP12, IES1,
BLM10, SEC4, YPI1, RPN11, YFR006W, YFH7, UBP6, IGD1, FAB1, MRX20, CNN1, KGD4, HXK1, RMR1, DOC1, CSE1, HAP2, MTO1, VID30, OST5, SDT1, EDC1, MDM34, KIP3, MIG2,
YIP4, MDS3, DSD1, COX13, COX4, GTS1, TOS3, BUD13, SUA5, CUP2, RAD54, ARI1, AMS1, HUL5, GPG1, VPS73, TOS8, VPS45, SPC105, MMS2, MPC1, HSF1, MNP1, MRH4, PUS2,
DUO1, PKP2, ALG13, RIM8, RNA15, OCH1, PNC1, AGA2, PIB2, ALK1, MPO1, PMC1, CUL3, STF2, UGA1, DPC29, MSP1, ERV1, GSC2, YGR035C, YGR039W, KSS1, MTE1, NQM1, RME1,
TAM41, UFD1, MCO32, MUP1, COX18, VHT1, ROM1, MRPL25, PEX8, TOM20, MRP13, PIL1, PDC6, DBF2, ASK10, GTF1, YGR111W, YGR130C, PHB1, PEX4, PRE9, VPS62, BTN2, SKN1, ECL1,
NAT2, YGR153W, GTO1, RTS3, MRPS35, CLC1, PEX35, MSM1, ERG1, RNR4, TIM13, QCR9, CRH1, PDX1, SNG1, PMT6, TRX2, RSM27, MRPL9, PET54, AZR1, AMA1, BNS1, PHB2, NAS6,
MIC26, SPG1, YGR237C, KEL2, MPC3, LSC2, SOL4, RIE1, ENO1, COQ6, GND2, MTM1, TNA1, YGR266W, YOR1, BGL2, UPA1, MAL12, COS6, CBP2, GOS1, RIM4, YLF2, YHL012W, ETP1,
MRP4, QCR10, TIM10, SOD2, TDA3, VPS29, YSC84, MAS2, DAP2, SLT2, NEL1, PUT2, RRF1, DOG2, SMF2, COX6, CPR2, FYV4, PAN5, PCL5, PPE1, NAM8, RTC3, HXT4, PAL2,
GRE3, CTM1, ERP5, COX23, YHR125W, ANS1, YHR138C, MRPL6, SPO12, LIN1, REC104, TDA11, CDC23, MTG2, ATG7, ROF1, STB5, ERG9, MDM31, AIM18, AIM46, SMN1, SET5, CRG1, IMA3,
CSS1, POT1, GUT2, ATG32, NDC80, TPM2, VHS2, KGD1, AYR1, SIM1, POG1, RPI1, RHO3, PRM5, POR2, SDP1, COX5B, PFK26, SLM1, XBP1, SGA1, FMC1, FYV10, RSM25, AIM19,
RCI37, SPO22, HOP1, PCI8, MAM33, RNR3, FIS1, ARC15, SNP1, YIL055C, MMF1, PIG2, PKP1, CAP2, BCY1, IRR1, TIM44, BAR1, YIL014C-A, TIR3, DOT5, NAS2, YIA6, BET1, AIM21,
DJP1, VLD1, YIR016W, YIR020C, MRS1, INA22, DAL1, DAL2, DCG1, MGA2, IRC24, HYR1, GTT1, YPS6, PAU15, IMA5, HXT8, NUC1, LAA1, NCE101, ATG36, PFD1, TOH1, ASG7, FMP33,
HSP150, SSY5, FBP26, INO1, DAS1, ROQ1, IRC9, YAK1, RPB4, TIF2, GLG2, YJL132W, AIM23, NCA3, UTP10, YJL107C, IME2, PAM16, MEF2, CHS6, MRPL49, RNR2, BBC1, YJL007C, CYR1,
COX16, APL1, MHO1, TDH2, TMA22, ESS1, TES1, HUL4, MLO127, SSC1, TAH11, CYC1, KCH1, ARP3, BNA2, YJR079W, AIM24, STE18, EMC2, BIR1, GRR1, SFC1, YJR096W, SOD1, NNF1,
ATP2, IBA57, XPT1, MCM22, TIM8, YJR142W, BAT2, DAN4, DAL5, SOR1, COS5, YKL222C, JEN1, DOA1, UBA1, CBT1, ADD66, MNN4, MST1, ACP1, FAT3, FAS1, NNK1, MRPL38, PIR1,
PIR3, YKL162C, KDX1, RCN1, RSM22, NNR2, MCR1, SDH1, RPT1, TGL1, MRPL31, CMC1, SSH4, SBA1, KTI12, HAP4, YKL107W, GFA1, APE1, YKL097C, CWP2, YJU2, YJU3, MBR1, YKL091C,
CUE2, SRX1, MDH1, OSI1, YKL069W, YNK1, YET1, MNR2, MSN4, FBA1, MDM35, ASK1, MMO1, PHD1, PTM1, RGT1, UGP1, GPX1, SPT23, ATP7, PUT3, ARC19, CAP1, BYE1, DID4,
VPS1, YKR005C, MRPL13, MEH1, FOX2, SPO14, DAL80, SPC34, GAP1, PLN1, FMP46, TRK2, DYN1, RHO4, KTR2, CCP1, GPT2, ECM4, MSA2, VPS501, SRL3, PTR2, PCK1, UBP11, MHT1,
YLL054C, YLL053C, LDB18, ATG10, SDH2, VPS13, UBI4, YLL032C, FRA1, HSP104, YEH1, ORC3, SFI1, YLR001C, CMS1, PSR2, IZH3, UBR2, ADE16, YLR030W, YLR031W, YLR036C, COX12, NFG1, MLO50,
REX2, PET309, XYL2, FMP25, SIC1, EMP46, ARP6, ALT1, XDJ1, NYV1, ICT1, ERG27, AHP1, YLR111W, HOG1, CFT2, YPS3, YLR126C, SLX4, RRN5, PUT1, ACF2, PCD1, ASP3-2, ASP3-3,
ASP3-4, SHH4, UPS2, IDP2, YLR177W, TFS1, MMR1, UPS1, NCW2, PBA1, MSS51, QRI5, HMX1, ENT2, PNP1, ATG38, TUB4, FRE1, CPR6, UCC1, YLR225C, CDC42, LIP2, CSC1, ERF2,
SSP120, SYM1, NDL1, YLR257W, GSY2, HSP60, LCB5, VPS63, BOP2, DCS1, CMG1, PIG1, MCM5, RSO55, RPS30A, MEC3, GUF1, COQ11, ATP14, YLR297W, EXG1, UBC12, CDA1, CDC25, MRPL15,
SPH1, TMA10, GAS2, YLR345W, CIS1, DIC1, ATG33, STE11, ARC18, VID22, CSR1, REH1, CCW14, BLS1, INA1, PUN1, DCK1, ATG17, ATG23, CNA1, DIF1, CAR2, MRPL4, SST2, COS3,
MSC1, NDI1, YML119W, COQ5, MDM1, CUE4, RAD10, AIM33, ALO1, TUB1, DAK1, SMA2, MFT1, HUG1, CMP2, CYB2, YML053C, AIM32, RSE1, SRC1, RAD52, RCF1, TSA1, YML6, TAF11,
YAP1, GLO1, MIX17, MVP1, YMR007W, PLB1, HXT2, CLU1, SPO20, MSS1, MRPL3, RSF1, RCH1, MIH1, YET2, ARA2, CSM3, STB2, BUB2, AAC1, RNA14, SOV1, UBX4, ABF2, YMR075C-A,
ISF1, PDL32, YMR090W, AIP1, CTF13, SNO1, SNZ1, ATP25, SRT1, PGM2, SPG4, HFD1, EUC1, YMR114C, ASI1, NCW1, REC114, GAT2, NDE1, YIM1, YMR155W, AIM36, DNF3, INP2, MME1,
ALD3, ALD2, DDR48, PAI3, YMR181C, MRPS17, SPG5, MRPL24, VTI1, CIK1, INP1, PFK2, YMR206W, FUS2, DFG5, CUS1, ADG3, FAA4, GAD1, GTO3, MLO1, GFD1, PET111, ROY1, TPS3,
YMR265C, PPA2, URA10, CAT8, AEP2, MRPL33, ABZ2, HER2, JNM1, PRC1, DYN3, YME2, UBP15, FKS3, GLC8, PRE5, YMR315W, DIA1, ADH6, SNO4, ERR3, COS1, DDI2, SNO2, KRE1,
ABH1, ATP11, DAL82, ZIM17, MRPS18, BXI1, MSB3, MRPL10, HCH1, PRM1, GOR1, ALP1, BSC4, IST1, MRPL17, NRD1, RAD50, LAP3, YTP1, ATG4, YNL208W, SPS18, SPS19, NNR1, YNL195C,
YNL194C, CHS1, MRPL19, YNL184C, NPR1, PBR1, MRPL22, MDG1, FMP41, YGP1, IGO1, CUZ1, YNL146W, MRP35, TOM70, MLS1, DMA2, AVT4, MIC27, YPT53, YNL092W, SAL1, SWS2, MSK1, TOM7,
FKH2, YDJ1, MTQ1, YNL058C, POR1, MSG5, LAP2, IDH1, NCE103, HHT2, ARK1, HEF3, SPO1, IDP3, SIS1, LST8, MRP7, CIT1, ATO2, ATG3, YNR014W, ACC1, ATP23, MRPL50, EGO4,
MRPS12, RSM19, MRX15, YNR048W, MSO1, BIO5, BIO4, BIO3, CSS3, HPF1, ZPS1, GRE2, PFK27, YOL131W, VPS68, YOL118C, PTH4, SHR5, WSC3, ITR2, TPT1, IZH4, COQ3, ADH1, PHM7,
ATG34, ATG19, SDH5, INP54, APM4, MAM3, YOL057W, AIM39, DDR2, LDS2, PRE6, MSE1, OPI10, GAS5, MDM38, LAG2, TAT2, CMK2, IRC10, MDM12, RPB11, YSP3, DNL4, SGT2, AUS1,
ROD1, HSP10, BUB3, STI1, DFG16, PEP12, CYC2, IRC23, TMC1, LPL1, YOR062C, CYT1, SGO1, LPX1, YOR097C, CRC1, OST2, PIN2, GCY1, CAT5, IAH1, BAG7, IDH2, SFL1, MRPL23,
ATG40, PDR5, PUP1, PET123, PNS1, SEY1, DCS2, HEM15, MPC54, GAC1, GSP2, TUF1, IES4, SPR1, PEX27, TOA1, SLK19, GEP3, PTP2, AIM41, HER1, MCP1, WTM1, MGE1, SSP2,
DGA1, TUM1, CDC31, HNT3, YOR268C, TPO4, MOD5, RFM1, RDL1, RDL2, YOR289W, YOR292C, YOR302W, SLY41, SNU66, SPS4, SFG1, PDR10, SCD5, YOR338W, YOR342C, YOR343C, TYE7, PYK2, TFB6,
MSC6, CIR2, HAP5, PDE2, SCP1, NDD1, ALD4, RDR1, PHR1, YOR389W, HSP33, ERR1, HSP32, YPL277C, ATP15, ACM1, CUB1, THI21, YPL247C, IQG1, HSP82, SSO1, USV1, GRE1, CBP3,
THI6, PGC1, TPK2, PRM3, NAB3, UIP4, RTC6, PPQ1, TRE1, MRPL40, COX10, OYE3, DAP1, REV3, ATG29, SET6, MLH3, PET20, PRM4, KIP2, PEP4, RRD2, PRP46, KES1, FRK1,
MKK2, ODC1, RNY1, DBP1, MRP51, HOS3, YPL113C, CAR1, CQD1, DPC25, ATG21, INA17, MGR2, PNG1, RLM1, YDC1, RPS9A, ATP4, GPI2, GCR1, MUK1, MFM1, GRX5, SUR1, LCL1,
LEE1, CAM1, ISM1, YPL039W, PMA2, PHO85, SUV3, SKS1, RMI1, CTF19, IRC15, CIP1, RQC2, LSP1, HAL1, ICL2, REC8, YPR015C, AGC1, SRO7, MSF1, ATG11, YPR078C, MRL1, TEF1,
GRS2, ASA1, TMH18, YPR099C, SNT309, PRE2, YTH1, RPN7, RGC1, CLB2, AXL1, YLH47, YPR127W, NAT3, TOM5, MSS18, MEP3, TAZ1, YPR148C, NCE102, NCA2, CUR1, GPH1, RHO1, MRP2,
PRP4, GDB1, MLC2, AQY1, HPA2, HED1, SNR84, SNR86, BDH2, BDH1, PEX22, AIM2, BOL1, FUN19, GIP4, TPD3, NTG1, FUN14, SSA1, RFA1, KIN3, UIP3, YAT1, ROX3, PET112,
ATG8, SSA3, PRX1, SEC17, MOH1, RRT1, COR1, ECM13, PRE7, RIB1, YBL029C-A, PIM1, APN2, ACH1, NTH2, GPI18, UGA2, HHF1, ETR1, CSG2, SCO1, CHS2, ZTA1, RFS1, YBR053C,
YRO2, MRX18, MUM2, AKL1, ORC2, YBR062C, CNM1, TIP1, BAP2, HSP26, ECM8, YBR085C-A, IST2, SIP4, ALY2, IML2, SMC3, YJL070C, MPM1, COA3, YHC3, IKS1, LOG1, SDH9, LOH1,
IRC18, SNX4, KAR2, VPS53, ECM19, YAR009C, YDR034C-D, RDN18-2, RDN25-2, YDR098C-B, YDR098C-A, YDR210C-C, YDR261C-C, YDR316W-B, YDR316W-A, YDR365W-B, YDR365W-A, IMP21, YER053C-A, YER078W-A, TLC1, YGR240C-A, YHR007C-A, YHR050W-A, YHR175W-A,
YJR027W, LSO1, YLR157C-B, RDN37-2, YLR154C-H, YLR154C-G, YLR157C-A, YLR227W-B, YLR227W-A, YLR256W-A, YLR285C-A, DPA10, YLR342W-A, YLR361C-A, YML039W, GIP2, YMR175W-A, YNL284C-B, YOL103W-B, MCO10, YOR142W-B, YOR316C-A, YPR158C-D, COA2, YPL119C-A,
LSR1, YPR137C-B, YPR158W-A, 15S_RRNa, 21S_RRNa, AAP1, SNR32, SNR36, SNR4, SNR41, SNR55, SNR57, SNR60, SNR61, SNR63, SNR68, SNR70, SNR72, SNR73, YDR210C-D, YDR261C-D, YGR161W-C, YGR174W-A, YNL054W-B, YOR192C-B,
YPR158W-B, YPR159C-A, YNCO0029C, YNCD0020W, YNCE0004C, YNCE0013W, YNCL0032C, YNCP0019W, YNCO0031W, SCR1, SRG1, YBL100W-B, YDR524W-C, RUF21, COX26, FMP49, RDT1, YCL048W-A, CMI8, YEL009C-A, DPC7, YPR145C-A, RDN5-2, RDN5-3, RDN18-1,
YJR107C-A

RNA-seq analysis - TF Over-expression vs WT (indirect evidence; Bergman 2019, PMID 30924859). Strain cen.pk-113-5D. Condition: Cells at mid-log phase with YPD medium (glucose medium). Genes positively regulated (750):
NHP6B, PBY1, FES1, VID24, TKL2, TEF2, MUD1, YBR138C, APD1, ICS2, AMN1, EXO5, UMP1, YPC1, MBA1, DER1, SDS24, YBR225W, THI2, YBR259W, SAF1, APE3, GEX1, PEX34, KAR4,
PBN1, APA1, GLK1, GFD2, AGP1, YCL021W-A, YCL001W-B, YCP4, PGK1, SRD1, PET18, BPH1, AHC2, TRX3, GYP7, WHI4, HBT1, YDL218W, RRI1, UGA4, YDL199C, MRX19, UGX2, CLB3, RPN5,
SRF1, HNT1, YDL124W, ATG20, GET3, NUR1, YDL086W, RXT3, BDF2, MPS1, MAF1, SNQ2, RAD28, PST2, MRH1, ENA2, NRG1, TPI1, CDC34, PST1, TGL2, UBC5, FMP16, AFR1, SLU7,
VTC5, DPB4, YDR124W, CPR1, HOM2, HSP42, CSN9, CBS2, RAV2, AHA1, YDR215C, MFB1, HTB1, HTA1, PAM1, SWM1, DIN7, YDR274C, PMP3, MTH1, INM2, PFU1, PMT7, YFT2, HXT7,
HXT6, HXT3, ESC2, SEM1, DXO1, CTS2, YRA1, RPT3, DIT1, PDR15, TRS120, STE14, SNX41, RPN9, SSN2, TSA2, TOM1, VPS52, SPG3, GNP1, GRX2, EMI2, SNA2, CAB1, KRE28,
HSP31, STL1, PAD1, YEL075C, HXT13, PRB1, SOM1, CYC7, MTC7, YEL023C, URA3, PMP2, GCN4, VAB2, FMP52, YER010C, PRE1, HEM14, BUD25, RPN3, KRE29, HVG1, GPP2, MRX1, YER079W,
RAD51, UBP9, YER121W, PMD1, MAG1, DDI1, BEM2, BUR6, BCK2, RPH1, BMH1, FMP10, TOG1, PUG1, YER188W, ACT1, AGX1, MDJ1, HXT10, SEC4, YPI1, UBP6, IGD1, ATG18, IRC5,
KGD4, RPN12, HXK1, ZIP2, CLG1, CHC1, COX13, CDC55, MND1, YGL176C, SAE2, XRN1, HUR1, RAD54, RCK1, AMS1, GPG1, VPS73, SPC105, YGL081W, RAD6, RPT6, ALG13, RIM8, RNA15,
OCH1, PNC1, ALK1, MPO1, STF2, NMA2, UGA1, YGR026W, YGR035C, NQM1, RME1, YGR050C, FMP48, MUP1, GID10, ROM1, YGR079W, NNF2, ESP1, YGR111W, COG2, YGR130C, PHB1, PRE9, BTN2,
TRS65, PEX35, TDH3, YPP1, YGR201C, MVB12, ZPR1, HSV2, AMA1, SPG1, PFK1, COQ6, YTA7, RNH70, SCW4, PXR1, BGL2, ERV29, GOS1, WSC4, RIM4, SOD2, YHR022C, MYO1, SLT2,
DOG2, FSH1, RSC30, PPE1, KSP1, RTC3, HXT4, HXT1, SBE22, GRE3, ERP5, NDT80, YHR138C, YHR139C-A, CHS7, CRP1, SPO12, ATG7, ENO2, STB5, GND1, CRG1, IMA3, CSS1, SUC2,
POT1, AIM20, ATG32, TPM2, AYR1, POG1, PRM5, PFK26, XBP1, SGA1, FYV10, YIL089W, RCI37, PCI8, MAM33, GPP1, PCL7, NEO1, SYG1, BCY1, BAR1, YIL014C-A, INP51, STS1, RPR2,
HYR1, GTT1, PAU15, NCE101, FMP33, HSP150, FBP26, VPS35, GLG2, YJL132W, NCA3, IME2, APS3, PRE3, MRX12, APL1, REC107, BNA1, RAD7, STE18, EMC2, BIR1, IME1, YJR098C, SOD1,
CPA2, YJR115W, MCM22, IML1, AAD10, COS5, MCH2, UBA1, MNN4, YKT6, HYM1, ASH1, FAS1, KKQ8, PIR3, KDX1, RCN1, GPM1, NNR2, APE1, CWP2, SRX1, YKL070W, YET1, MSN4,
MMO1, RGT1, UGP1, GPX1, PUT3, UFD4, CAP1, ECM9, DAL80, PLN1, FMP46, KTR2, DRE2, YKR075C, ECM4, MTD1, UBP11, SIR1, GEX2, VPS13, UBI4, HSP104, SSA2, ORC3, SSK1,
MEU1, YLR031W, NFG1, PDC1, STU2, YLR046C, MLO50, PER33, XYL2, BOS1, SIC1, GAL2, RAX2, ICT1, YLR108C, CCW12, TML25, YPS3, ACE2, RRN5, PCD1, ASP3-1, ASP3-3, YLR159W, YLR162W,
PUS5, SEC10, RFX1, TFS1, MMR1, UPS1, NCW2, PBA1, UCC1, YLR225C, ADY4, ARV1, SSP120, SYM1, YLR257W, GSY2, HSP60, LCB5, NEJ1, DCS1, YCS4, PIG1, CTS1, YLR287C, MEC3,
COQ11, YLR297W, EXG1, MMS22, GAS2, BUD8, TAL1, ATG33, VPS38, STE11, RPS22B, MDM30, REH1, SFP1, PUN1, RPN13, DCK1, ATG23, CAR2, RIF2, FMP27, PDP3, ERO1, MSC1, GTR1,
YML119W, ATR1, COQ5, TUB1, ORC1, TEM1, GAL80, RSE1, YAP1, GIS4, YML003W, CDC5, PEX9, MIH1, STB2, SOV1, UBX4, ABF2, RCO1, ISF1, YMR090W, CTF13, MUB1, SRT1, YMR103C,
HFD1, YMR114C, SHH3, YIM1, ALD3, DDR48, PAI3, SIP18, FPY1, ADD37, RTP1, HSC82, MRPS17, GCV2, SGS1, SPG5, RNH1, ADG3, GAD1, MLO1, ROY1, GPI12, YKU70, LIP1, DYN3,
FKS3, GLC8, ERR3, DDI2, ZIM17, MSB3, ALP1, BSC4, MPA43, SUI1, YNL234W, SPS19, SLZ1, CHS1, YNL190W, APC1, YGP1, IGO1, SPC98, NMA111, AVT4, PHO23, APP1, YPT53, APJ1,
TOM7, YNL058C, OCA2, IDP3, SIS1, ACC1, EGO4, BIO5, BIO3, MNT4, YNR068C, ARG8, SHR5, ZEO1, WSC3, IZH4, COQ3, SPO21, ATG19, SDH5, HST1, RTG1, ARG1, PRE6, OPI10,
LAG2, CMK2, PHO80, HSP10, HST3, STI1, DFG16, TMC1, LPL1, SLD7, CKA2, UBP2, BAG7, SFL1, ATG40, PUP1, YRR1, DCS2, MPC54, GAC1, YOR186W, SPR1, SLK19, DED1, PTP2,
STE4, AIM41, WTM1, RPN8, YOR289W, MBF1, CPA1, MCH5, HSH49, PDR10, TYE7, REV1, PYK2, SCP1, NDD1, FDH1, ERR2, HSP32, PLC1, CUB1, CLN2, HSP82, USV1, GRE1, UIP4,
NIP100, DAP1, MRX4, ATG29, SET6, PET20, TGS1, PRP46, KES1, MKK2, ISU1, RDS2, MEI5, YPL113C, SSE1, ATG21, RLM1, MOT1, MUK1, BTS1, RGL1, MFM1, SUR1, OAZ1, SGF11,
ECM23, CTF19, RET3, LSP1, SNF8, HAL1, REC8, MRL1, TMH18, AXL1, YPR127W, MSS18, TAZ1, NCE102, RHO1, AQY1, HPA2, YPR195C, HED1, BDH1, OAF1, GCV3, CDC19, KIN3, ROX3,
SSA3, PRX1, KIP1, TOD6, FUI1, PRE7, YBL029C-A, YBL029W, RRN10, NTH2, GPI18, HHF1, HHT1, OLA1, ETR1, GIP1, MUM2, AKL1, CNM1, ECM2, TIP1, BAP2, HSP26, ECM8, UBC4,
KHA1, SRS2, SIP4, ARG3, IML2, YJL070C, YHC3, TDH1, GYP6, IRC18, SNX4, YBR200W-A, YCR024C-B, YCR095W-A, RDN18-2, YDR098C-B, YDR210C-C, YDR261C-C, YDR316W-A, YDR365W-B, YDR365W-A, YER053C-A, YER078W-A, YER138C, YGR161C-D,
YGR038C-B, TLC1, YHR050W-A, YHR175W-A, YJL113W, RDN37-2, YLR035C-A, YLR154C-H, YLR154C-G, YLR157C-A, RRT15, YLR227W-A, YLR264C-A, YLR285C-A, YLR406C-A, YML039W, YMR045C, YNL284C-B, MCO10, YOR142W-B, YOR343W-B, YOR381W-A, YPR158C-D, COA2, 21S_RRNa,
AAP1, SNR42, SNR51, SNR55, SNR57, SNR61, SNR63, SNR67, SNR70, SNR76, SUS1, YDR210C-D, YDR261W-A, YDR261W-B, YGR161W-B, YGR174W-A, YJR029W, YPR158W-B, YNCC0001C, MIN6, YBL100W-B, YLR146W-A, YPR145C-A, RDN5-2, RDN5-3

RNA-seq analysis - TF Over-expression vs WT (indirect evidence; Bergman 2019, PMID 30924859). Strain cen.pk-113-5D. Condition: Overnight precultures in minimal medium (30°C, 200 rpm) that were scaled up in shake flasks before transferring to 600 mL bioreactors maintained at 30°C, 600 rpm stirring, 36 L h⁻¹ aeration, and pH 5.0. Samples were collected in the glucose-consumption phase. Transcription factor gene overexpression. Genes positively regulated (1526):
NHP6B, YBR090C, TIM12, PHO5, PBY1, VPS15, MMS4, VID24, CBP6, TPS1, ATG14, AGP2, CKS1, YBR137W, YBR138C, ATG42, MRPS9, RTC2, YSW1, ARA1, APD1, SSE2, NPL4, UMP1, EHT1,
FZO1, SMP1, YPC1, YBR184W, MBA1, PCH2, RIM2, AIM4, PGI1, KTR4, DER1, COS111, LDH1, FTH1, SDS24, PCS60, YBR225W, OM14, SWC5, VVS1, SPO23, MRPS5, POP4, SHG1, MIC12,
MRPL37, SDH8, UBX7, SAF1, MRPL27, YBR284W, BSD2, MIC10, PRD1, KAR4, PBN1, KTA1, YCL042W, GLK1, GID7, GFD2, GRX1, LSB5, HBN1, YCL021W-A, NFS1, BUD3, PGS1, YCL002C, CDC10,
YCP4, RVS161, SRD1, HSP30, SLM5, PMP1, RIM1, BPH1, RBK1, IMG1, ATG15, IMG2, SOL2, AHC2, TRX3, CSM1, ABP1, HMRA1, GIT1, EMA35, MPH2, AAD4, ADY3, YPD1, GYP7,
PTP1, WHI4, HBT1, FMP45, RRI1, GDH2, UGA4, RTN2, MGT1, YDL199C, GGC1, SNF3, UGX2, ATG9, RPN5, SRF1, STF1, VCX1, YDL124W, SNA4, YFH1, CYK3, YDL114W, ATG20, TMA17,
MSS2, QRI7, BUG1, YDL086W, MDH3, BDF2, COX9, STP4, NPC2, MRP10, FAD1, MTF2, SLM3, MRX9, DIA3, GPD1, GPM2, RPN4, OSH2, ERP3, NTH1, MAF1, TRP1, GAL3, SNQ2,
GCV1, ATG31, REG1, RAD28, MIX14, PST2, MRH1, EHD3, RSM10, DET1, CDC34, PST1, TGL2, UBC5, YDR061W, FMP16, IPT1, SNF11, TPS2, SED1, AFR1, UBC13, GIS1, SPO71, ARP10,
YDR109C, PDS1, YDR114C, MRPL1, KIN1, SAC6, FIN1, YDR131C, SWI5, ENT5, CWC15, CDC37, HSP42, ARG82, RSM24, SDH4, SND1, CBS2, VPS64, COQ4, UME6, AHA1, ADR1, MFB1, CRF1,
MRPL7, VHS1, YDR248C, PAM1, CHL4, RMD5, CTA1, HSP78, EXG2, DIN7, PEX10, MSW1, YDR274C, PMP3, MTH1, GCN2, INM2, HDA2, MHR1, SUR2, ATP5, PFU1, PMT7, GIC2, PIB1,
OMS1, HIM1, YFT2, MRPL35, UBX5, HXT7, HXT6, HXT3, SVF1, CNL1, ESC2, SEM1, ESF1, MOR1, CTS2, BCS1, ATP17, RGA2, IAT4, RPT3, DIT1, MRP20, PDR15, HKR1, RPN9,
CYM1, PPM1, APT2, SSN2, YHP1, TSA2, MFA1, MRPL28, TRS31, PRP3, SNF1, VPS60, PAC11, PKH1, IZH1, RSM28, SPG3, GNP1, SDH7, EMI1, GRX2, YDR514C, EMI2, SNA2, QCR7,
KRE28, HSP31, AVT2, PRB1, SOM1, SDD1, AFG1, RML2, PAU2, CYC7, PXP1, UBC8, GCN4, YEL008W, MIT1, VAB2, FMP52, YER010C, TIR1, FAA2, RPN3, CHO1, PHM8, KRE29, HVG1,
YER039C-A, SPO73, PIC2, GPP2, ARG56, MRX1, ICP55, YER079W, AIM9, YER084W, AIM11, RAD51, SHC1, PRS2, UBC6, SSA4, BOI2, SPR6, SLX8, YER121W, EMP65, COX15, MAG1, DDI1, SPI1,
BUR6, RAD4, RPH1, ADK2, DMC1, FMP10, YER188W, DDI3, SNZ3, THI5, AQY3, SWP82, RGD2, SEC53, OTU1, LAM5, FET5, ACT1, AGX1, STE2, GAT1, LPD1, MDJ1, HSP12, IES1,
BLM10, SEC4, YPI1, RPN11, YFR006W, YFH7, UBP6, IGD1, FAB1, MRX20, CNN1, KGD4, HXK1, RMR1, DOC1, CSE1, HAP2, MTO1, VID30, OST5, SDT1, EDC1, MDM34, KIP3, MIG2,
YIP4, MDS3, DSD1, COX13, COX4, GTS1, TOS3, BUD13, SUA5, CUP2, RAD54, ARI1, AMS1, HUL5, GPG1, VPS73, TOS8, VPS45, SPC105, MMS2, MPC1, HSF1, MNP1, MRH4, PUS2,
DUO1, PKP2, ALG13, RIM8, RNA15, OCH1, PNC1, AGA2, PIB2, ALK1, MPO1, PMC1, CUL3, STF2, UGA1, DPC29, MSP1, ERV1, GSC2, YGR035C, YGR039W, KSS1, MTE1, NQM1, RME1,
TAM41, UFD1, MCO32, MUP1, COX18, VHT1, ROM1, MRPL25, PEX8, TOM20, MRP13, PIL1, PDC6, DBF2, ASK10, GTF1, YGR111W, YGR130C, PHB1, PEX4, PRE9, VPS62, BTN2, SKN1, ECL1,
NAT2, YGR153W, GTO1, RTS3, MRPS35, CLC1, PEX35, MSM1, ERG1, RNR4, TIM13, QCR9, CRH1, PDX1, SNG1, PMT6, TRX2, RSM27, MRPL9, PET54, AZR1, AMA1, BNS1, PHB2, NAS6,
MIC26, SPG1, YGR237C, KEL2, MPC3, LSC2, SOL4, RIE1, ENO1, COQ6, GND2, MTM1, TNA1, YGR266W, YOR1, BGL2, UPA1, MAL12, COS6, CBP2, GOS1, RIM4, YLF2, YHL012W, ETP1,
MRP4, QCR10, TIM10, SOD2, TDA3, VPS29, YSC84, MAS2, DAP2, SLT2, NEL1, PUT2, RRF1, DOG2, SMF2, COX6, CPR2, FYV4, PAN5, PCL5, PPE1, NAM8, RTC3, HXT4, PAL2,
GRE3, CTM1, ERP5, COX23, YHR125W, ANS1, YHR138C, MRPL6, SPO12, LIN1, REC104, TDA11, CDC23, MTG2, ATG7, ROF1, STB5, ERG9, MDM31, AIM18, AIM46, SMN1, SET5, CRG1, IMA3,
CSS1, POT1, GUT2, ATG32, NDC80, TPM2, VHS2, KGD1, AYR1, SIM1, POG1, RPI1, RHO3, PRM5, POR2, SDP1, COX5B, PFK26, SLM1, XBP1, SGA1, FMC1, FYV10, RSM25, AIM19,
RCI37, SPO22, HOP1, PCI8, MAM33, RNR3, FIS1, ARC15, SNP1, YIL055C, MMF1, PIG2, PKP1, CAP2, BCY1, IRR1, TIM44, BAR1, YIL014C-A, TIR3, DOT5, NAS2, YIA6, BET1, AIM21,
DJP1, VLD1, YIR016W, YIR020C, MRS1, INA22, DAL1, DAL2, DCG1, MGA2, IRC24, HYR1, GTT1, YPS6, PAU15, IMA5, HXT8, NUC1, LAA1, NCE101, ATG36, PFD1, TOH1, ASG7, FMP33,
HSP150, SSY5, FBP26, INO1, DAS1, ROQ1, IRC9, YAK1, RPB4, TIF2, GLG2, YJL132W, AIM23, NCA3, UTP10, YJL107C, IME2, PAM16, MEF2, CHS6, MRPL49, RNR2, BBC1, YJL007C, CYR1,
COX16, APL1, MHO1, TDH2, TMA22, ESS1, TES1, HUL4, MLO127, SSC1, TAH11, CYC1, KCH1, ARP3, BNA2, YJR079W, AIM24, STE18, EMC2, BIR1, GRR1, SFC1, YJR096W, SOD1, NNF1,
ATP2, IBA57, XPT1, MCM22, TIM8, YJR142W, BAT2, DAN4, DAL5, SOR1, COS5, YKL222C, JEN1, DOA1, UBA1, CBT1, ADD66, MNN4, MST1, ACP1, FAT3, FAS1, NNK1, MRPL38, PIR1,
PIR3, YKL162C, KDX1, RCN1, RSM22, NNR2, MCR1, SDH1, RPT1, TGL1, MRPL31, CMC1, SSH4, SBA1, KTI12, HAP4, YKL107W, GFA1, APE1, YKL097C, CWP2, YJU2, YJU3, MBR1, YKL091C,
CUE2, SRX1, MDH1, OSI1, YKL069W, YNK1, YET1, MNR2, MSN4, FBA1, MDM35, ASK1, MMO1, PHD1, PTM1, RGT1, UGP1, GPX1, SPT23, ATP7, PUT3, ARC19, CAP1, BYE1, DID4,
VPS1, YKR005C, MRPL13, MEH1, FOX2, SPO14, DAL80, SPC34, GAP1, PLN1, FMP46, TRK2, DYN1, RHO4, KTR2, CCP1, GPT2, ECM4, MSA2, VPS501, SRL3, PTR2, PCK1, UBP11, MHT1,
YLL054C, YLL053C, LDB18, ATG10, SDH2, VPS13, UBI4, YLL032C, FRA1, HSP104, YEH1, ORC3, SFI1, YLR001C, CMS1, PSR2, IZH3, UBR2, ADE16, YLR030W, YLR031W, YLR036C, COX12, NFG1, MLO50,
REX2, PET309, XYL2, FMP25, SIC1, EMP46, ARP6, ALT1, XDJ1, NYV1, ICT1, ERG27, AHP1, YLR111W, HOG1, CFT2, YPS3, YLR126C, SLX4, RRN5, PUT1, ACF2, PCD1, ASP3-2, ASP3-3,
ASP3-4, SHH4, UPS2, IDP2, YLR177W, TFS1, MMR1, UPS1, NCW2, PBA1, MSS51, QRI5, HMX1, ENT2, PNP1, ATG38, TUB4, FRE1, CPR6, UCC1, YLR225C, CDC42, LIP2, CSC1, ERF2,
SSP120, SYM1, NDL1, YLR257W, GSY2, HSP60, LCB5, VPS63, BOP2, DCS1, CMG1, PIG1, MCM5, RSO55, RPS30A, MEC3, GUF1, COQ11, ATP14, YLR297W, EXG1, UBC12, CDA1, CDC25, MRPL15,
SPH1, TMA10, GAS2, YLR345W, CIS1, DIC1, ATG33, STE11, ARC18, VID22, CSR1, REH1, CCW14, BLS1, INA1, PUN1, DCK1, ATG17, ATG23, CNA1, DIF1, CAR2, MRPL4, SST2, COS3,
MSC1, NDI1, YML119W, COQ5, MDM1, CUE4, RAD10, AIM33, ALO1, TUB1, DAK1, SMA2, MFT1, HUG1, CMP2, CYB2, YML053C, AIM32, RSE1, SRC1, RAD52, RCF1, TSA1, YML6, TAF11,
YAP1, GLO1, MIX17, MVP1, YMR007W, PLB1, HXT2, CLU1, SPO20, MSS1, MRPL3, RSF1, RCH1, MIH1, YET2, ARA2, CSM3, STB2, BUB2, AAC1, RNA14, SOV1, UBX4, ABF2, YMR075C-A,
ISF1, PDL32, YMR090W, AIP1, CTF13, SNO1, SNZ1, ATP25, SRT1, PGM2, SPG4, HFD1, EUC1, YMR114C, ASI1, NCW1, REC114, GAT2, NDE1, YIM1, YMR155W, AIM36, DNF3, INP2, MME1,
ALD3, ALD2, DDR48, PAI3, YMR181C, MRPS17, SPG5, MRPL24, VTI1, CIK1, INP1, PFK2, YMR206W, FUS2, DFG5, CUS1, ADG3, FAA4, GAD1, GTO3, MLO1, GFD1, PET111, ROY1, TPS3,
YMR265C, PPA2, URA10, CAT8, AEP2, MRPL33, ABZ2, HER2, JNM1, PRC1, DYN3, YME2, UBP15, FKS3, GLC8, PRE5, YMR315W, DIA1, ADH6, SNO4, ERR3, COS1, DDI2, SNO2, KRE1,
ABH1, ATP11, DAL82, ZIM17, MRPS18, BXI1, MSB3, MRPL10, HCH1, PRM1, GOR1, ALP1, BSC4, IST1, MRPL17, NRD1, RAD50, LAP3, YTP1, ATG4, YNL208W, SPS18, SPS19, NNR1, YNL195C,
YNL194C, CHS1, MRPL19, YNL184C, NPR1, PBR1, MRPL22, MDG1, FMP41, YGP1, IGO1, CUZ1, YNL146W, MRP35, TOM70, MLS1, DMA2, AVT4, MIC27, YPT53, YNL092W, SAL1, SWS2, MSK1, TOM7,
FKH2, YDJ1, MTQ1, YNL058C, POR1, MSG5, LAP2, IDH1, NCE103, HHT2, ARK1, HEF3, SPO1, IDP3, SIS1, LST8, MRP7, CIT1, ATO2, ATG3, YNR014W, ACC1, ATP23, MRPL50, EGO4,
MRPS12, RSM19, MRX15, YNR048W, MSO1, BIO5, BIO4, BIO3, CSS3, HPF1, ZPS1, GRE2, PFK27, YOL131W, VPS68, YOL118C, PTH4, SHR5, WSC3, ITR2, TPT1, IZH4, COQ3, ADH1, PHM7,
ATG34, ATG19, SDH5, INP54, APM4, MAM3, YOL057W, AIM39, DDR2, LDS2, PRE6, MSE1, OPI10, GAS5, MDM38, LAG2, TAT2, CMK2, IRC10, MDM12, RPB11, YSP3, DNL4, SGT2, AUS1,
ROD1, HSP10, BUB3, STI1, DFG16, PEP12, CYC2, IRC23, TMC1, LPL1, YOR062C, CYT1, SGO1, LPX1, YOR097C, CRC1, OST2, PIN2, GCY1, CAT5, IAH1, BAG7, IDH2, SFL1, MRPL23,
ATG40, PDR5, PUP1, PET123, PNS1, SEY1, DCS2, HEM15, MPC54, GAC1, GSP2, TUF1, IES4, SPR1, PEX27, TOA1, SLK19, GEP3, PTP2, AIM41, HER1, MCP1, WTM1, MGE1, SSP2,
DGA1, TUM1, CDC31, HNT3, YOR268C, TPO4, MOD5, RFM1, RDL1, RDL2, YOR289W, YOR292C, YOR302W, SLY41, SNU66, SPS4, SFG1, PDR10, SCD5, YOR338W, YOR342C, YOR343C, TYE7, PYK2, TFB6,
MSC6, CIR2, HAP5, PDE2, SCP1, NDD1, ALD4, RDR1, PHR1, YOR389W, HSP33, ERR1, HSP32, YPL277C, ATP15, ACM1, CUB1, THI21, YPL247C, IQG1, HSP82, SSO1, USV1, GRE1, CBP3,
THI6, PGC1, TPK2, PRM3, NAB3, UIP4, RTC6, PPQ1, TRE1, MRPL40, COX10, OYE3, DAP1, REV3, ATG29, SET6, MLH3, PET20, PRM4, KIP2, PEP4, RRD2, PRP46, KES1, FRK1,
MKK2, ODC1, RNY1, DBP1, MRP51, HOS3, YPL113C, CAR1, CQD1, DPC25, ATG21, INA17, MGR2, PNG1, RLM1, YDC1, RPS9A, ATP4, GPI2, GCR1, MUK1, MFM1, GRX5, SUR1, LCL1,
LEE1, CAM1, ISM1, YPL039W, PMA2, PHO85, SUV3, SKS1, RMI1, CTF19, IRC15, CIP1, RQC2, LSP1, HAL1, ICL2, REC8, YPR015C, AGC1, SRO7, MSF1, ATG11, YPR078C, MRL1, TEF1,
GRS2, ASA1, TMH18, YPR099C, SNT309, PRE2, YTH1, RPN7, RGC1, CLB2, AXL1, YLH47, YPR127W, NAT3, TOM5, MSS18, MEP3, TAZ1, YPR148C, NCE102, NCA2, CUR1, GPH1, RHO1, MRP2,
PRP4, GDB1, MLC2, AQY1, HPA2, HED1, SNR84, SNR86, BDH2, BDH1, PEX22, AIM2, BOL1, FUN19, GIP4, TPD3, NTG1, FUN14, SSA1, RFA1, KIN3, UIP3, YAT1, ROX3, PET112,
ATG8, SSA3, PRX1, SEC17, MOH1, RRT1, COR1, ECM13, PRE7, RIB1, YBL029C-A, PIM1, APN2, ACH1, NTH2, GPI18, UGA2, HHF1, ETR1, CSG2, SCO1, CHS2, ZTA1, RFS1, YBR053C,
YRO2, MRX18, MUM2, AKL1, ORC2, YBR062C, CNM1, TIP1, BAP2, HSP26, ECM8, YBR085C-A, IST2, SIP4, ALY2, IML2, SMC3, YJL070C, MPM1, COA3, YHC3, IKS1, LOG1, SDH9, LOH1,
IRC18, SNX4, KAR2, VPS53, ECM19, YAR009C, YDR034C-D, RDN18-2, RDN25-2, YDR098C-B, YDR098C-A, YDR210C-C, YDR261C-C, YDR316W-B, YDR316W-A, YDR365W-B, YDR365W-A, IMP21, YER053C-A, YER078W-A, TLC1, YGR240C-A, YHR007C-A, YHR050W-A, YHR175W-A,
YJR027W, LSO1, YLR157C-B, RDN37-2, YLR154C-H, YLR154C-G, YLR157C-A, YLR227W-B, YLR227W-A, YLR256W-A, YLR285C-A, DPA10, YLR342W-A, YLR361C-A, YML039W, GIP2, YMR175W-A, YNL284C-B, YOL103W-B, MCO10, YOR142W-B, YOR316C-A, YPR158C-D, COA2, YPL119C-A,
LSR1, YPR137C-B, YPR158W-A, 15S_RRNa, 21S_RRNa, AAP1, SNR32, SNR36, SNR4, SNR41, SNR55, SNR57, SNR60, SNR61, SNR63, SNR68, SNR70, SNR72, SNR73, YDR210C-D, YDR261C-D, YGR161W-C, YGR174W-A, YNL054W-B, YOR192C-B,
